Complex: Collagen type II trimer
Organism: Bos taurus
Complex Portal accession: CPX-3105
Also called: Type II collagen
Assembly: Homotrimer

The major component of cartilage.

Properties: Triple-helices consisting of about 1000 amino acids per chain forming a coiled coil structure. Each polypeptide forms a left-handed helix in which every third residue, glycine, comes into the center of the superhelix. The hydroxylysyl residues are highly 0-glycosylated. Propeptides (telopeptides) at both ends of the molecular precursor undergo highly complex fibrillogenesis.

Gene Ontology: collagen type II trimer (GO:0005585); extracellular matrix structural constituent conferring tensile strength (GO:0030020); extracellular matrix structural constituent (GO:0005201); collagen fibril organization (GO:0030199)

Components:
COL2A1 (Collagen alpha-1(II) chain, UniProt P02459), 3 copies

Evidence: biological system reconstruction evidence based on orthology evidence used in manual assertion (ECO:0005544)
References: PMID 1916105, PMID 17876790